Organism: Homo sapiens
Source: UniProt family, family

Members (19):
- AANAT, ESCO1, ESCO2, GNPNAT1, KAT2A, KAT2B, NAA10, NAA11, NAA20, NAA30, NAA40, NAA50, NAA60, NAA80, NAGS, NAT9, SAT1, SAT2, SATL1

Category: Acetyltransferase